Pathway figure: Cell physiology under hypoxia in pancreatic cancer
Paper: Modulation of cell physiology under hypoxia in pancreatic cancer. Matias Estaras, et al. World J Gastroenterol. 2021 Jul 28;27(28):4582-4602. PMC8326256, F2

Caption: Hypoxia-evoked antioxidant response. In response to the increase in the generation of reactive oxygen species under hypoxia, cells activate intracellular pathways that provide antioxidant protection. Among them, the Nrf2 pathway plays a critical role by coordinating the activation of cytoprotective genes that lead to the expression of major antioxidant enzymes. Created with BioRender.com. APE1/Ref-1: AP endonuclease1/Redox effector factor 1; HIFs: Hypoxia-inducible factors; NF-B: Nuclear factor kappa-light-chain-enhancer of activated B cells; Nrf2: Nuclear factor erythroid-related factor 2; SOD: Superoxide dismutases.
